Organism: Trichodesmium erythraeum (strain IMS101)

Member: Putative 8-amino-7-oxononanoate synthase, gene bioF (Tery_0352), UniProt Q119K2, EC 2.3.1.47
  6-carboxyhexanoyl-[ACP] + L-alanine + H(+) = (8S)-8-amino-7-oxononanoate + holo-[ACP] + CO2 [RHEA:42288]
  Cofactors: pyridoxal 5'-phosphate

Sub-pathway: biotin from 7,8-diaminononanoate
Step 2 of 2: Biotin synthase, gene bioB (Tery_3533), UniProt Q10YQ3, EC 2.8.1.6
  (4R,5S)-dethiobiotin + (sulfur carrier)-SH + 2 reduced [2Fe-2S]-[ferredoxin] + 2 S-adenosyl-L-methionine = (sulfur carrier)-H + biotin + 2 5'-deoxyadenosine + 2 L-methionine + 2 oxidized [2Fe-2S]-[ferredoxin] [RHEA:22060]
  Cofactors: [4Fe-4S] cluster, [2Fe-2S] cluster
  Evidence for the pathway: by sequence model

Pathway: biotin biosynthesis (cofactor biosynthesis) in Trichodesmium erythraeum (strain IMS101).
